A KEGG ortholog group

Pathways
Salmonella infection (map05132)

Networks
Salmonella (nt06181)
TNF signaling (nt06516)
Salmonella SseK1 to TNF-NFKB signaling pathway (N01113)

The ortholog described above: type III secretion system effector arginine glycosyltransferase
KEGG ortholog K23944
Symbol: sseK1

References
Park JB et al. Structural basis for arginine glycosylation of host substrates by bacterial effector proteins. Nat Commun 9:4283 (2018) doi:10.1038/s41467-018-06680-6
